Complex: ATP10D-CDC50A P4-ATPase complex
Organism: Homo sapiens
Complex Portal accession: CPX-6309
Also called: Class 5 flippase complex; ATP10D-CDC50A flippase complex
Assembly: Heterodimer

A membrane pump which actively translocates, or flips, phospholipids across cell membranes from the exoplasmic to the cytoplasmic leaflet of the lipid bilayer. This generates and maintains membrane lipid asymmetry, a property essential for a wide variety of cellular processes such as vesicle budding and intracellular vesicle trafficking. Transport is accomplished by cyclic changes between two main enzyme conformations, during which the AT10D ATPase is phosphorylated by ATP at a conserved aspartate residue (Asp-438) and subsequently dephosphorylated. CDC50 proteins are required for transport of P4‐ATPases from the endoplasmic reticulum to their final destinations and may also affect the catalytic cycle of the complex. Preferentially transports glucosylceramide in the plasma membrane.

Properties: ATP-dependent phosphorylation induces a large rotational movement of the actuator domain of the ATPase around the phosphorylation site in the phosphorylation domain. This is accompanied by lateral shifts of the first and second transmembrane helices, thereby allowing phospholipid binding. The phospholipid head group passes through the hydrophilic cleft, while the acyl chain is exposed toward the lipid environment.

Gene Ontology: plasma membrane (GO:0005886); ATP binding (GO:0005524); ATPase activity (GO:0016887); phospholipid-translocating ATPase complex (GO:1990531); glycosylceramide flippase activity (GO:0140351)

Components:
1. CDC50A (Cell cycle control protein 50A, UniProt Q9NV96), 1 copy
2. ATP10D (Phospholipid-transporting ATPase VD, UniProt Q9P241), 1 copy

EC: 7.6.2.1
Rhea reactions: RHEA:38567
Evidence: physical interaction evidence used in manual assertion (ECO:0000353); intact:EBI-26444569
References: PMID 27458383, PMID 20961850, PMID 30509129, PMID 26567335, PMID 30530492, PMID 25947375